Automatic matches of the figure's words to Homo sapiens gene names (unchecked): BID, CAD, SET

Caption: Apoptosis induction and signaling. Apoptosis can be initiated via three distinct routes: (A) Extrinsic pathway: Ligands bind to death receptors leading to formation of the DISC complex and activation of caspase 8 (depicted as scissors). Caspase 8 either directly activates, via cleavage, caspases 3 and 7, or needs to enhance the “death signal” via Bid cleavage which thus initiates a mitochondrial feedback loop. Whether cells depend on this mitochondrial enhancement is traditionally determined experimentally and dying cells are either referred to as type I (no mitochondrial amplification necessary) or type II (mitochondrial amplification necessary) cells; (B) Intrinsic pathway: Chemotherapy and radiation, among others, cause DNA damage either directly or by producing oxygen radicals (ROS), which can either further impair the nuclear DNA integrity or compromise the mitochondria. This leads to the activation of mitochondrial death signaling, via the release of cytochrome c and other factors into the cytosol. Here, cytochrome c combines with caspase 9, Apaf-1 and ATP to form the Apoptosome which activates caspases 3 and 7. Of note, there is also a caspase-independent form of apoptosis (B′), whereby AIF, which can also function as a ROS scavenger, gets released from the mitochondria and triggers chromatin condensation and DNA fragmentation; (C) CTL (Cytotoxic T lymphocytes), or NK (natural killer) cell-mediated apoptosis: A specialized form of apoptosis whereby the immune system triggers apoptosis by inserting a perforin “tunnel” in its target cell. This leads to granzymes entering the cell and activating caspase 3 and 7. All forms of caspase-dependent apoptosis converge at the level of caspase 3 and 7, the executioner caspases, which then proceed to cause the structural alterations to the cell, either directly or via activation of CAD DNase. Typical cellular responses to apoptosis are depicted in red, while in yellow effects of pathway activation are shown, which are undesirable during cancer therapy.
Paper: Killing Me Softly—Future Challenges in Apoptosis Research. Mike-Andrew Westhoff, et al. Int J Mol Sci. 2014 Mar;15(3):3746-3767. PMC3975365, Figure 1
Pathway figure: Apoptosis induction and signaling
